Regulator: DNM2
Type: protein
Organism: Homo sapiens
Identifier: P50570
Protein name: Dynamin-2

Targets:
DNM2 up-regulates MYO1C by binding. PMID 17257598
DNM2 stabilizes VAV1 by binding. PMID 23537630
DNM2 down-regulates GJB2 by binding. PMID 25263585